References for The Melittin (Melittin) Family (TC 1.C.18)

Bechinger, B. (1997). Structure and functions of channel-forming peptides: magainins, cecropins, melittin and alamethicin. J. Membr. Biol. 156: 197-211.
Bechinger, B., M. Zasloff and S.J. Opella (1993). Structure and orientation of the antibiotic peptide magainin in membrane by solid-state nuclear magnetic resonance spectroscopy. Prot. Sci. 2: 2077-2084.
Becucci, L., G. Aloisi, and R. Guidelli. (2016). When and how the melittin ion channel exhibits ohmic behavior. Bioelectrochemistry 113: 51-59. [Epub: Ahead of Print]
Ganz, T., J.R. Rayner, E.V. Valore, A. Tumolo, K. Talmadge and F. Fuller (1989). The structure of the rabbit macrophage defensin genes and their organ-specific expression. J. Immunol. 143: 1358-1365.
Gudmundsson, G.H., D.A. Lidholm, B. Asling, R.B. Gan and H.G. Boman (1991). The cecropin locus–cloning and expression of a gene cluster encoding 3 antibacterial peptides in Hyalophora cecropia. J. Biol. Chem. 266: 11510-11517.
Hill, C.P., J. Yee, M.E. Selsted and D. Eisenberg (1991). Crystal structure of defensin HNP-3, an amphiphilic dimer: mechanisms of membrane permeabilization. Science 251: 1481-1485.
Hong, J., X. Lu, Z. Deng, S. Xiao, B. Yuan, and K. Yang. (2019). How Melittin Inserts into Cell Membrane: Conformational Changes, Inter-Peptide Cooperation, and Disturbance on the Membrane. Molecules 24:.
Kourie, J.I. and A.A. Shorthouse (2000). Properties of cytotoxic peptide-formed ion channels. Am. J. Physiol. Cell Physiol. 278: C1063-C1087.
Lee MT., Sun TL., Hung WC. and Huang HW. (2013). Process of inducing pores in membranes by melittin. Proc Natl Acad Sci U S A. 110(35):14243-8.
Lee, M.T., W.C. Hung, F.Y. Chen, and H.W. Huang. (2008). Mechanism and kinetics of pore formation in membranes by water-soluble amphipathic peptides. Proc. Natl. Acad. Sci. USA 105: 5087-5092.
Leveritt, J.M., 3rd, A. Pino-Angeles, and T. Lazaridis. (2015). The structure of a melittin-stabilized pore. Biophys. J. 108: 2424-2426.
Lyu, Y., N. Xiang, X. Zhu, and G. Narsimhan. (2017). Potential of mean force for insertion of antimicrobial peptide melittin into a pore in mixed DOPC/DOPG lipid bilayer by molecular dynamics simulation. J Chem Phys 146: 155101.
Matsuzaki, K. (1998). Magainins as paradigm for the mode of action of pore forming polypeptides. Biochim. Biophys. Acta 1376: 391-400.
Nagaoka, I., A. Someya, K. Iwabuchi and T. Yamashita (1991). Characterization of cDNA clones encoding guinea pig neutrophil cationic peptides. FEBS Lett. 280: 287-291.
Pardi, A., X.L. Zhang, M.E. Selsted, J.J. Skalicky and P.F. Yip (1992). NMR studies of defensin antimicrobial peptides. 2. Three-dimensional structures of rabbit NP-2 and human HNP-1. Biochemistry 31: 11357-11364.
Pino-Angeles, A. and T. Lazaridis. (2018). Effects of Peptide Charge, Orientation, and Concentration on Melittin Transmembrane Pores. Biophys. J. 114: 2865-2874.
Santo KP., Irudayam SJ. and Berkowitz ML. (2013). Melittin creates transient pores in a lipid bilayer: results from computer simulations. J Phys Chem B. 117(17):5031-42.
Sengupta, D., H. Leontiadou, A.E. Mark, and S.J. Marrink. (2008). Toroidal pores formed by antimicrobial peptides show significant disorder. Biochim. Biophys. Acta. 1778: 2308-2317.
Sun, D., J. Forsman, and C.E. Woodward. (2015). Multistep Molecular Dynamics Simulations Identify the Highly Cooperative Activity of Melittin in Recognizing and Stabilizing Membrane Pores. Langmuir 31: 9388-9401.
Sun, L., S. Wang, F. Tian, H. Zhu, and L. Dai. (2022). Organizations of melittin peptides after spontaneous penetration into cell membranes. Biophys. J. [Epub: Ahead of Print]
Terwilliger, T.C. and D. Eisenberg (1982). The structure of melittin. II. Interpretation of the structure. J. Biol. Chem. 257: 6016-6022.
Vlasak, R., C. Unger-Ullmann, G. Kreil and A.M. Frischauf (1983). Nucleotide sequence of cloned cDNA coding for honeybee prepromelittin. Eur. J. Biochem. 135: 123-126.
Volovik, M.V. and O.V. Batishchev. (2024). Membrane Activity of Melittin and Magainin-I at Low Peptide-to-Lipid Ratio: Different Types of Pores and Translocation Mechanisms. Biomolecules 14:.
Wiedman, G., K. Herman, P. Searson, W.C. Wimley, and K. Hristova. (2013). The electrical response of bilayers to the bee venom toxin melittin: evidence for transient bilayer permeabilization. Biochim. Biophys. Acta. 1828: 1357-1364.
Wu, X., A.K. Singh, X. Wu, Y. Lyu, A.K. Bhunia, and G. Narsimhan. (2016). Characterization of antimicrobial activity against Listeria and cytotoxicity of native melittin and its mutant variants. Colloids Surf B Biointerfaces 143: 194-205.
Yang, Z., H. Choi, and J.C. Weisshaar. (2018). Melittin-Induced Permeabilization, Re-sealing, and Re-permeabilization of E. coli Membranes. Biophys. J. 114: 368-379.
Zhang, X.L., M.E. Selsted and A. Pardi (1992). NMR studies of defensin antimicrobial peptides. 1. Resonance assignment and secondary structure determination of rabbit NP-2 and human HNP-1. Biochemistry 31: 11348-11356.